Ubiquinone biosynthesis in Nitrosococcus oceani (strain ATCC 19707 / BCRC 17464 / JCM 30415 / NCIMB 11848 / C-107)

Class: Cofactor biosynthesis

Member: 3-demethoxyubiquinol 3-hydroxylase, gene coq7 (Noc_0938), UniProt Q3JCJ6, EC 1.14.99.60
  a 5-methoxy-2-methyl-3-(all-trans-polyprenyl)benzene-1,4-diol + AH2 + O2 = a 3-demethylubiquinol + A + H2O [RHEA:50908]
  Cofactors: Fe cation
  Location: Cell membrane; Peripheral membrane protein
  Function: Catalyzes the hydroxylation of 2-nonaprenyl-3-methyl-6-methoxy-1,4-benzoquinol during ubiquinone biosynthesis.
  Evidence for the pathway: by sequence model
Member: 4-hydroxybenzoate octaprenyltransferase, gene ubiA (Noc_1217), UniProt Q3JBS8, EC 2.5.1.39
  all-trans-octaprenyl diphosphate + 4-hydroxybenzoate = 4-hydroxy-3-(all-trans-octaprenyl)benzoate + diphosphate [RHEA:27782]
  Cofactors: Mg(2+)
  Location: Cell inner membrane; Multi-pass membrane protein
  Evidence for the pathway: by sequence model
Member: 3-octaprenyl-4-hydroxybenzoate carboxy-lyase, gene ubiD (Noc_0211), UniProt Q3JEK5, EC 4.1.1.98
  a 4-hydroxy-3-(all-trans-polyprenyl)benzoate + H(+) = a 2-(all-trans-polyprenyl)phenol + CO2 [RHEA:41680]
  Cofactors: prenylated FMN, Mn(2+)
  Location: Cell membrane; Peripheral membrane protein
  Function: Catalyzes the decarboxylation of 3-octaprenyl-4-hydroxy benzoate to 2-octaprenylphenol, an intermediate step in ubiquinone biosynthesis.
  Evidence for the pathway: by sequence model
Member: Ubiquinone biosynthesis O-methyltransferase, gene ubiG (Noc_2296), UniProt Q3J8U2, EC 2.1.1.222, 2.1.1.64
  a 3-demethylubiquinol + S-adenosyl-L-methionine = a ubiquinol + S-adenosyl-L-homocysteine + H(+) [RHEA:44380]
  a 3-(all-trans-polyprenyl)benzene-1,2-diol + S-adenosyl-L-methionine = a 2-methoxy-6-(all-trans-polyprenyl)phenol + S-adenosyl-L-homocysteine + H(+) [RHEA:31411]
  Evidence for the pathway: by sequence model
